A biosynthetic gene cluster
Organism: Actinomadura madurae (NCBI taxon 1993)
Biosynthetic class: PKS, Iterative type I
Locus: AY271660.2, positions 12362-75173
Annotation: completeness complete, quality questionable.

Genes, in cluster order
- mdpA1 (ABY66030.1): dTDP-1-glucose synthase. predicted role: biosynthetic, additional; domains NTP_transf_3
- mdpL (ABY66029.1): epoxidase. predicted role: biosynthetic, additional
- mdpC8 (ABY66028.1): Zn-dependent alcohol dehydrogenase. predicted role: biosynthetic, additional; domain order PKS_ER
- mdpA4 (ABY66027.1): C-methyltransferase
- mdpC3 (ABY66026.1): monooxygenase
- mdpA3 (ABY66025.1): glucuronic acid decarboxylase. predicted role: biosynthetic, additional; domain order NAD_binding_4
- mdpA2 (ABY66024.1): NDP glucose dehydrogenase. predicted role: biosynthetic, additional
- mdpA5 (ABY66023.1): aminotransferase. predicted role: biosynthetic, additional; domains DegT_DnrJ_EryC1
- mdpJ (ABY66022.1): unknown
- mdpD2 (ABY66021.1): oxidoreductase. predicted role: biosynthetic, additional; domains Acyl-CoA_dh_N
- mdpB1 (ABY66020.1): C-methyltransferase. predicted role: biosynthetic, additional
- mdpB (ABY66019.1): 6-methylsalicylic acid synthase. predicted role: biosynthetic; domain order PKS_KS(Modular-KS) - PKS_AT - PKS_DH - PKS_KR - PKS_PP
- mdpB2 (ABY66018.1): CoA ligase. predicted role: biosynthetic, additional; domain order AMP-binding
- mdpB3 (ABY66017.1): acetyltransferase/esterase. predicted role: biosynthetic, additional; domains PF00561, Abhydrolase_6
- mdpA6 (ABY66016.1): glycosyltransferase. predicted role: biosynthetic, additional; domains MGT
- mdpR4 (ABY66015.1): DNA alkylation repair
- mdpU1 (ABY66014.1): P450 oxidoreductase. predicted role: biosynthetic, additional; domains p450
- mdpU2 (ABY66013.1): hypothetical protein
- mdpU3 (ABY66012.1): P450 oxidoreductase. predicted role: biosynthetic, additional; domains p450
- mdpC7 (ABY66011.1): aminotransferase. predicted role: biosynthetic, additional; domain order Aminotran_3
- mdpA (ABY66010.1): binding protein
- mdpR3 (ABY66009.1): transmembrane efflux protein. predicted role: transport
- mdpH (ABY66008.1): hydroxylase. predicted role: biosynthetic, additional
- mdpC5 (ABY66007.1): type II condensation domain protein. predicted role: biosynthetic, additional; domain order Condensation_LCL
- mdpC (ABY66006.1): halogenase. predicted role: biosynthetic, additional; domains Trp_halogenase
- mdpC4 (ABY66005.1): MIO-containing aminomutase
- mdpC1 (ABY66004.1): type II beta-Tyr adenylation domain protein. predicted role: biosynthetic; domain order Condensation_LCL - AMP-binding - PCP
- mdpC2 (ABY66003.1): type II PCP domain protein. predicted role: biosynthetic, additional; domain order PCP
- mdpC6 (ABY66002.1): O-methyltransferase. predicted role: biosynthetic, additional; domains Methyltransf_3
- mdpE11 (ABY66001.1): unknown
- mdpM (ABY66000.1): unknown
- mdpE9 (ABY65999.1): oxidoreductase
- mdpE8 (ABY65998.1): unknown
- mdpR1 (ABY65997.1): regulatory protein
- mdpR2 (ABY65996.1): transcription regulatory protein. predicted role: regulatory
- mdpE7 (AAQ17113.2): putative P450 hydroxylase. predicted role: biosynthetic, additional; domains p450
- mdpE6 (AAQ17112.1): flavin reductase. predicted role: biosynthetic, additional
- mdeE10 (AAQ17111.1): type II thioesterase
- mdpE (AAQ17110.2): enediyne polyketide synthase. predicted role: biosynthetic; domain order PKS_KS(Enediyne-KS) - PKS_AT - PKS_KR - PKS_DH
- mdpE5 (AAQ17109.1): unknown
- mdpE4 (AAQ17108.2): unknown
- mdpE3 (AAQ17107.2): hypothetical protein
- mdpE2 (ABY65995.1): unknown

References: PMID 17918933, PMID 18223152, PMID 20534556, PMID 20718468

This cluster makes maduropeptin (MIBiG BGC0001008).

Compounds
- maduropeptin: C24H20ClNO6, 453.0979 Da; moieties 3,6-dimethylsalicylate; SMILES COC1=C2C(=C(C=C1)[C@H](CC(=O)N3C[C@H]3/C/4=C/C#C[C@H](O2)[C@]5([C@H](CC=C5C#C4)O)O)O)Cl; bioactivity: antibacterial, antioxidant; database ids pubchem:102505401, chemspider:21805429